Organism: Corynebacterium glutamicum (strain R)

Sub-pathway: 7,8-dihydroneopterin triphosphate from GTP
Step 1 of 1: GTP cyclohydrolase 1, gene folE (cgR_2596), UniProt A4QH94, EC 3.5.4.16
  GTP + H2O = 7,8-dihydroneopterin 3'-triphosphate + formate + H(+) [RHEA:17473]
  Evidence for the pathway: by sequence model

Pathway: 7,8-dihydroneopterin triphosphate biosynthesis (cofactor biosynthesis) in Corynebacterium glutamicum (strain R).
